Caption: A phosphorylation/ubiquitination cascade via MSK1, Trim7 and RACO-1 links growth factor signalling to c-Jun/AP-1 activation.
Paper: The E3 ubiquitin ligase Trim7 mediates c-Jun/AP-1 activation by Ras signalling. Atanu Chakraborty, et al. Nat Commun. 2015;6:6782-6782. PMC4395875, Figure 7
Pathway figure: E3 ubiquitin ligase Trim7 mediates c-Jun/AP-1 activation by Ras signalling
